Organism: Homo sapiens
Source: miRTarBase
Content: experimentally tested microRNA to target interactions; genes are those of the organism named

Repressed targets with strong evidence (1):
- FOXO1 (forkhead box O1): Luciferase reporter assay, Western blotting, Immunohistochemistry (IHC), qRT-PCR; PMID 31695788

Weak evidence from HITS-CLIP, PMID 23824327 (1):
- KSR2 (kinase suppressor of ras 2)

Weak evidence from PAR-CLIP, PMID 22012620 (1):
- JMY (junction mediating and regulatory protein, p53 cofactor)

Weak evidence from PAR-CLIP, PMID 23592263 (3):
MICAL2 RWDD2A STX11

Weak evidence from PAR-CLIP, PMID 24398324 (1):
NEURL1B

Weak evidence from PAR-CLIP, PMID 26701625 (1):
WASF2

microRNA: hsa-miR-5188
